Candidate Homo sapiens genes, from OCR of the figure and alias matching: CUX1, PTS, PORCN, TCFL5, CIT, SHPK, PAEP

Caption: Schematic representation of the AAA pathway in Escherichia coli including its transcriptional and allosteric regulatory control circuits. Central carbon metabolism intermediates and genes shown: PPP (pentose phosphate pathway); TCA (tricarboxylic acid cycle); E4P (erythrose-4-P); PGNL (6-phospho D-glucono-1,5-lactone); PEP (phosphoenolpyruvate); PYR (pyruvate); ACoA (acetyl-CoA); CIT (citrate); OAA (oxaloacetate); zwf (glucose 6-phosphate-1-dehydrogenase); tktA (transketolase I); pykA, pykF (pyruvate kinase II and pyruvate kinase I, respectively); lpdA, aceE, and aceF (coding for PYR dehydrogenase subunits); gltA (citrate synthase); pckA (PEP carboxykinase); ppc (PEP carboxylase); ppsA (PEP synthetase). Shikimate pathway intermediates and genes shown: DAHP (3-deoxy-D-arabino-heptulosonate-7-phosphate); DHQ (3-dehydroquinate); DHS (3-dehydroshikimate); SHK (shikimate); S3P (SHK-3-phosphate); EPSP (5-enolpyruvyl-shikimate 3-phosphate); CHA (chorismate); aroF, aroG, aroH (DAHP synthase AroF, AroG and AroH, respectively); aroB (DHQ synthase); aroD (DHQ dehydratase); aroE, ydiB (SHK dehydrogenase and SHK dehydrogenase / quinate dehydrogenase, respectively); aroA (3-phosphoshikimate-1-carboxyvinyltransferase); aroC (CHA synthase). Terminal AAA biosynthetic pathways intermediates and genes shown: ANT (anthranilate); PRANT (N-(5-phosphoribosyl)-anthranilate); CDP (1-(o-carboxyphenylamino)-1'-deoxyribulose 5'-phosphate); IGP ((1S,2R)-1-C-(indol-3-yl)glycerol 3-phosphate); trpE, trpD (ANT synthase component I and II, respectively); trpC (indole-3-glycerol phosphate synthase / phosphoribosylanthranilate isomerase); trpA (indoleglycerol phosphate aldolase); trpB (tryptophan synthase); PRE (prephenate); PPN (phenylpyruvate); HPP (4-hydroxyphenylpyruvate); tyrA, pheA (TyrA and PheA subunits of the CHA mutase, respectively); ilvE (subunit of the branched-chain amino acid aminotransferase); aspC (subunit of aspartate aminotransferase); tyrB (tyrosine aminotransferase). Continuous arrows show single enzymatic reactions, black dashed arrows show several enzymatic reactions, long-dashed blue arrows indicate allosteric regulation and dotted blue arrows indicate transcriptional repression. Adapted from EcoCyc database [].
Paper: Engineering Escherichia coli to overproduce aromatic amino acids and derived compounds. Alberto Rodriguez, et al. Microb Cell Fact. 2014;13:126. PMC4174253, F1
Pathway figure: Schematic representation of the AAA pathway in Escherichia coli including its transcriptional and allosteric regulatory control circuits
